Relationship Between Autophagy and Metabolic Syndrome Characteristics in the Pathogenesis of Atherosclerosis
Relationship Between Autophagy and Metabolic Syndrome Characteristics in the Pathogenesis of Atherosclerosis. Jing Xu, et al. Front Cell Dev Biol. 2021;9:641852. PMC8083902, F2

Regulation of autophagy and autophagy levels in different types of cells involved in the progression of atherosclerosis. (A) Regulation of autophagy in different states via two major signaling pathways: the inductive pathway mediated by Class-III PI3K-beclin1 signaling and the inhibitory pathway mediated by Class I PI3K-mTOR signaling. Some compounds, such as resveratrol, berberine, metformin, statins and geniposide, may activate autophagy by suppressing the mTOR signaling pathway. Damaged mitochondria are eliminated by mitophagy through the accumulation of PINK1/Parkin pathway and BNIP3/NIX pathway on the mitochondrial surface. With changes in mitochondrial membrane potential (Ψm), this process is coordinated with mitochondrial fusion and fission process. Ox-LDL inhibited PINK1/Parkin then impaired mitophagy and stains activate Parkin-dependent mitophagy. (B) Basal and mild adaptive autophagy suppresses oxidative stress and inflammation and increases cell survival and cellular homeostasis to protect against the progression of atherosclerotic plaques, while impaired and excessive autophagy activation leads to increased oxidative stress and inflammation, cell death, and apoptosis, further contributing to plaque instability and rupture.

Possible Homo sapiens genes, matched automatically to the figure's text: PINK1, TG, BNIP3
